A compound

## Properties
* Formula: C15H24N5O4R2

## Reactions
* 4 S-Adenosyl-L-methionine + Peptide 2-(3-carboxy-3-aminopropyl)-L-histidine <=> 4 S-Adenosyl-L-homocysteine + this compound (R11165, EC 2.1.1.314)
* this compound + H2O <=> Peptide diphthine + Methanol (R11166, EC 3.1.1.97)

Name of this compound: Peptide diphthine methyl ester
KEGG compound C21151
Also called: EF-2 diphthine methyl ester; Diphthine methyl ester-[translation elongation factor 2]

## Comment
* Generic compound in reaction hierarchy
* Precursor of Diphthamide
* Modified histidine residue of elongation factor 2(EF-2)

## Cross-references
* PubChem: 313046631
